EC 1.2.1.98: 2-hydroxy-2-methylpropanal dehydrogenase

Reaction catalysed:
- 2-hydroxy-2-methylpropanal + NAD(+) + H2O = 2-hydroxy-2-methylpropanoate + NADH + 2 H(+)
Comments:
- This bacterial enzyme is involved in the degradation pathways of the alkene 2-methylpropene and the fuel oxygenate methyl tert-butyl ether (MTBE), a widely occurring groundwater contaminant.
Class: Oxidoreductases (EC 1.-.-.-) > Acting on the aldehyde or oxo group of donors (EC 1.2.-.-) > With NAD(+) or NADP(+) as acceptor (EC 1.2.1.-)
Rhea reactions: 2-hydroxy-2-methylpropanal + NAD(+) + H2O = 2-hydroxy-2-methylpropanoate + NADH + 2 H(+) (RHEA:49616)

Swiss-Prot proteins (1 in 1 organisms):
- Mycolicibacterium austroafricanum (Mycobacterium austroafricanum): mpdC (Q3YAT5)
